Participants:
- a steroid [steroid]: CHEBI:35341; formula C19H31R, charge 0; SMILES *C1CCC2C3CCC4CCCCC4(C)C3CCC12C
- reduced [NADPH--hemoprotein reductase]: GENERIC:11964; reactive part FMNH2 (CHEBI:57618)
- O2 [dioxygen]: CHEBI:15379; formula O2, charge 0; SMILES O=O
- a 15alpha-hydroxy steroid [15α-hydroxy steroid]: CHEBI:83147; formula C19H31OR, charge 0; SMILES *C1C[C@H](O)C2C3CCC4CCCCC4(C)C3CCC12C
- oxidized [NADPH--hemoprotein reductase]: GENERIC:11965; reactive part FMN (CHEBI:58210)
- H2O [water]: CHEBI:15377; formula H2O, charge 0; SMILES O
- H(+) [hydron]: CHEBI:15378; formula H, charge 1; SMILES [H+]
Reaction SMILES (left to right): *C1CCC2C3CCC4CCCCC4(C)C3CCC12C.CC1=C(C)C=C2C(=C1)NC1=C(NC(=O)NC1=O)N2C[C@H](O)[C@H](O)[C@H](O)COP(=O)([O-])[O-].O=O>>*C1C[C@H](O)C2C3CCC4CCCCC4(C)C3CCC12C.CC1=C(C)C=C2C(=C1)/N=C1/C(=O)[N-]C(=O)N=C1N2C[C@H](O)[C@H](O)[C@H](O)COP(=O)([O-])[O-].[H]O[H].[H+]
Status: approved, chemically balanced.

These participants make up RHEA:83179: a steroid + reduced [NADPH--hemoprotein reductase] + O2 = a 15alpha-hydroxy steroid + oxidized [NADPH--hemoprotein reductase] + H2O + H(+)
Gene Ontology function: GO:0008388 steroid 15-alpha-hydroxylase activity
General form of 3 reaction(s):
- testosterone + reduced [NADPH--hemoprotein reductase] + O2 = 15alpha,17beta-dihydroxyandrost-4-en-3-one + oxidized [NADPH--hemoprotein reductase] + H2O + H(+) (RHEA:83131)
- progesterone + reduced [NADPH--hemoprotein reductase] + O2 = 15alpha-hydroxyprogesterone + oxidized [NADPH--hemoprotein reductase] + H2O + H(+) (RHEA:83163)
- androst-4-ene-3,17-dione + reduced [NADPH--hemoprotein reductase] + O2 = 15alpha-hydroxy-androst-4-ene-3,17-dione + oxidized [NADPH--hemoprotein reductase] + H2O + H(+) (RHEA:83167)
